Urea Cycle
Source: PathBank, through Pathway Commons. Organism: Homo sapiens.
These relations were computed from reaction records, so a cited paper may support only one of the underlying steps.

Relations between its molecules:
- ARG1 catalyses a step that precedes the step catalysed by SLC25A15 [PMID 1008818, 2241902, 2515788, 7649538, 10369256, 12807890 and 3 more].
- ASL catalyses a step that precedes the step catalysed by ARG1 [PMID 1008818, 2241902, 2263616, 2515788, 3463959, 6784763 and 5 more].
- ASS1 catalyses a step that precedes the step catalysed by ASL [PMID 518841, 2263616, 6766737, 6784763, 9256435, 17496144 and 3 more].
- CPS1 catalyses a step that precedes the step catalysed by OTC [PMID 893420, 3782067, 6249820, 6372096, 7248316, 10347186 and 3 more].
- GLS2 catalyses a step that precedes the step catalysed by CPS1 [PMID 3214421, 6249820, 10620514, 11015561]; GLUD1 [PMID 429360, 3214421, 10620514, 11015561, 11903050, 12054821]; GOT2 [PMID 3214421, 4052435, 10620514, 11015561, 26902786, 31422819]; GPT2 [PMID 11863375, 17267261]; GPT [PMID 1931970, 17267261].
- GLUD1 catalyses a step that precedes the step catalysed by CPS1, GPT, GPT2; GOT2 [PMID 429360, 4052435, 11903050, 12054821, 26902786, 31422819].
- GOT2 catalyses a step that precedes the step catalysed by ASS1; GLUD1 [PMID 429360, 4052435, 11903050, 12054821, 26902786, 31422819]; GPT2 [PMID 4052435, 11863375, 17442055, 19360321, 21998747, 26902786 and 1 more]; GPT [PMID 1931970, 17442055, 21998747]; SLC25A12 [PMID 754189, 1973834, 3346220, 4052435, 6930651, 10369257 and 14 more].
- GPT catalyses a step that precedes the step catalysed by GLUD1; GOT2 [PMID 1931970, 17442055, 21998747]; SLC1A4 [PMID 11863375, 14530974].
- GPT2 catalyses a step that precedes the step catalysed by GLUD1; GOT2 [PMID 4052435, 11863375, 17442055, 19360321, 21998747, 26902786 and 1 more]; SLC1A4 [PMID 11863375, 14530974].
- OTC catalyses a step that precedes the step catalysed by SLC25A15 [PMID 6372096, 10369256, 11237854, 12538786, 12807890, 12948741 and 1 more].
- SLC1A4 catalyses a step that precedes the step catalysed by GLS2; GPT2 [PMID 11824937, 11863375, 14502423, 14530974]; GPT [PMID 1931970, 11824937, 11863375, 14502423, 14530974].
- SLC25A12 catalyses a step that precedes the step catalysed by GLUD1; GOT2 [PMID 754189, 1973834, 3346220, 4052435, 6930651, 10369257 and 11 more]; GPT, GPT2 [PMID 11863375, 14598172].
- SLC25A15 catalyses a step that precedes the step catalysed by ASS1 [PMID 518841, 10369256, 12807890, 12948741, 17496144, 18263583 and 2 more]; OTC [PMID 6372096, 10369256, 11237854, 12538786, 12807890, 12948741 and 1 more].
- water is consumed under control of CPS1, GLS2, GLUD1.
- Each of ATP, ammonia, carbon dioxide is consumed under control of CPS1.
- (N(omega)-L-arginino)succinic acid is consumed under control of ASL.
- Each of L-ornithine, carbamoyl phosphate is consumed under control of OTC.
- NAD(+) is consumed under control of GLUD1.
- L-glutamic acid is consumed under control of GLUD1, GOT2, GPT, GPT2.
- L-citrulline is consumed under control of ASS1.
- L-arginine is consumed under control of ARG1.
- L-alanine is consumed under control of GPT, GPT2 [PMID 11863375].
- L-aspartic acid is consumed under control of ASS1, GOT2.
- L-glutamine is consumed under control of GLS2.
- oxaloacetic acid is consumed under control of GOT2.
- 2-oxoglutaric acid is consumed under control of GOT2, GPT, GPT2.
- pyruvic acid is consumed under control of GPT, GPT2.
- water is used to produce 2-oxoglutaric acid, ADP, L-glutamic acid, NADH, ammonia, carbamoyl phosphate, phosphoric acid.
- Each of ATP, ammonia, carbon dioxide is used to produce ADP, carbamoyl phosphate, phosphoric acid.
- (N(omega)-L-arginino)succinic acid is used to produce L-arginine, fumaric acid.
- Each of L-ornithine, carbamoyl phosphate is used to produce L-citrulline.
- NAD(+) is used to produce 2-oxoglutaric acid, NADH, ammonia.
- L-glutamic acid is used to produce 2-oxoglutaric acid, L-alanine, L-aspartic acid, NADH, ammonia.
- L-citrulline is used to produce (N(omega)-L-arginino)succinic acid, adenosine 5'-monophosphate.
- L-arginine is used to produce L-ornithine, urea.
- L-alanine is used to produce L-glutamic acid, pyruvic acid.
- L-aspartic acid is used to produce (N(omega)-L-arginino)succinic acid, L-glutamic acid, adenosine 5'-monophosphate, oxaloacetic acid.
- L-glutamine is used to produce L-glutamic acid, ammonia.
- oxaloacetic acid is used to produce 2-oxoglutaric acid, L-aspartic acid.
- 2-oxoglutaric acid is used to produce L-glutamic acid, oxaloacetic acid, pyruvic acid.
- pyruvic acid is used to produce 2-oxoglutaric acid, L-alanine.
- ARG1 controls production of L-ornithine; urea [PMID 1008818, 2241902, 2515788, 7649538, 16141327].
- ASL controls production of L-arginine, fumaric acid.
- ASS1 controls production of (N(omega)-L-arginino)succinic acid, adenosine 5'-monophosphate.
- CPS1 controls production of ADP, carbamoyl phosphate, phosphoric acid.
- GLS2 controls production of L-glutamic acid; ammonia [PMID 17267261].
- GLUD1 controls production of 2-oxoglutaric acid, NADH, ammonia.
- GOT2 controls production of 2-oxoglutaric acid, L-aspartic acid, L-glutamic acid, oxaloacetic acid.
- Each of GPT, GPT2 controls production of 2-oxoglutaric acid, L-glutamic acid, pyruvic acid; L-alanine [PMID 11863375].
- OTC controls production of L-citrulline [PMID 6372096, 12538786].
- water reacts with ATP, L-glutamic acid, L-glutamine, NAD(+), ammonia; carbon dioxide [PMID 7011879, 7574487, 7672338, 10677517, 10938543, 11101628 and 10 more].
- ATP reacts with ammonia, carbon dioxide.
- L-ornithine reacts with carbamoyl phosphate.
- NAD(+) reacts with L-glutamic acid.
- L-glutamic acid reacts with oxaloacetic acid, pyruvic acid.
- ammonia reacts with carbon dioxide.
- L-citrulline reacts with L-aspartic acid.
- Each of L-alanine, L-aspartic acid reacts with 2-oxoglutaric acid.
- SLC1A4 controls transport of the chemical L-alanine [PMID 14502423, 14530974].
- SLC1A5 controls transport of the chemical L-glutamine [PMID 14530974].
- SLC25A12 controls transport of the chemical L-aspartic acid, L-glutamic acid.
- SLC25A15 controls transport of the chemical L-ornithine; L-citrulline [PMID 14598172].

Genes (14): ARG1, ASL, ASS1, CPS1, GLS2, GLUD1, GOT2, GPT, GPT2, OTC, SLC1A4, SLC1A5, SLC25A12, SLC25A15
Small molecules (23): (N(omega)-L-arginino)succinic acid; 2-oxoglutaric acid; ADP; ATP; L-alanine; L-arginine; L-aspartic acid; L-citrulline; L-glutamic acid; L-glutamine; L-ornithine; NAD(+); NADH; adenosine 5'-monophosphate; ammonia; carbamoyl phosphate; carbon dioxide; fumaric acid; oxaloacetic acid; phosphoric acid; pyruvic acid; urea; water